RHOBTB GTPase Cycle

Organism: Homo sapiens
Source: Reactome R-HSA-9706574

RHO BTB family belongs to atypical RHO GTPases, which are characterized by the absence of GTPase activity. RhoBTB family includes RHOBTB1 and RHOBTB2. RHOBTB3 is sometimes classified as the third RhoBTB family member, but it is divergent from the other two RHOBTBs and from Rho GTPases in general. RHOBTB1 is a component of a signaling cascade that regulates vascular function and blood pressure (Ji and Rivero 2016). RHOBTB2 is involved in COP9 signalosome-regulated and CUL3-dependent protein ubiquitination (Berthold et al. 2008; Ji and Rivero 2016).
References, PMID: 27314390

Part of: RHO GTPase cycle
Child pathways:
- RHOBTB1 GTPase cycle
- RHOBTB2 GTPase cycle

Members (sub-pathways included) (35): ACTG1, ACTN1, CCT2, CCT6A, CCT7, CDC37, COPS2, COPS4, CPSF7, CUL3, DBN1, DDX39B, GPS1, HNRNPC, HSP90AA1, HSP90AB1, MSI2, MYO6, PDE5A, PHIP, RBBP6, RBMX, RHOBTB1, RHOBTB2, RNF20, ROCK1, ROCK2, SPEN, SRRM1, STK38, TMOD3, TRA2B, TWF1, TXNL1, VIM